# A2M
Organism: Homo sapiens
Protein name: Alpha-2-macroglobulin

Receptors in cell-cell communication lists:
- LRP1 (Prolow-density lipoprotein receptor-related protein 1): listed by Baccin 2019 (via LIANA), CellTalkDB, ConnectomeDB2025, EMBRACE (via LIANA), LIANA consensus, LRdb, NicheNet v1, NicheNet v2, OmniPath ligrecextra, Ramilowski 2015, Raredon 2019, connectomeDB2020, iTALK; secreted ligand; literature supported; stimulation; Protease inhibition; PMID 10652313, 1702392, 12194978, 19026743
- HSPA5 (Endoplasmic reticulum chaperone BiP): listed by ConnectomeDB2025; PMID 12194978, 32541810
- KLK3 (Prostate-specific antigen): listed by NicheNet v2
- MMP2 (72 kDa type IV collagenase): listed by NicheNet v2
- MMP9 (Matrix metalloproteinase-9): listed by NicheNet v2
- TNFRSF14 (Tumor necrosis factor receptor superfamily member 14): listed by NicheNet v1; predicted
- TYRO3 (Tyrosine-protein kinase receptor TYRO3): listed by NicheNet v1; predicted